Organism: Homo sapiens

Components:
CBX6 (Chromobox protein homolog 6, UniProt O95503)
PCGF2 (Polycomb group RING finger protein 2, UniProt P35227)
RING1 (E3 ubiquitin-protein ligase RING1, UniProt Q06587)
PHC3 (Polyhomeotic-like protein 3, UniProt Q8NDX5)

EC: 2.3.2.27
Evidence: biological system reconstruction evidence based on inference from background scientific knowledge used in manual assertion (ECO:0005547)
References: PMID 34680880, PMID 34009336, PMID 22325352, PMID 28087428

Complex: Polycomb repressive complex 1, RING1-PCGF2-CBX6-PHC3 variant
Complex Portal accession: CPX-2598
Also called: RING1A-PCGF2-CBX6-PHC3; Canonical PRC1 complex; cPRC1.2 complex

E3 ubiquitin-protein ligase that acts as a transcriptional repressor by mediating the monoubiquitination of Lys-119 of histone H2A, compacting chromatin, stalling RNA polymerase II and transcriptionally silencing genes. CBX6 is critical for development, balancing embyronic stem cell pluripotency and differentiation, and is recruited to chromatin independently of H3K27me3.

Properties: The RING1 and PCGF component associate through extensive contacts between partially hydrophilic surfaces of their RING fingers, forming a heterodimeric RING ubiquitin ligase. The Ub-like motif in RING1 binds the CBX protein. Ub-like motifs of PCGF2/4 proteins bind PHC family members. PRC1 aggregates may form in a cooperativity-driven, hierarchical manner, for example through heterodimerization of RING1-RING2. MBT domain (IPR004092) proteins are often found associated with these complexes.

Gene Ontology: chromatin (GO:0000785); heterochromatin formation (GO:0031507); PRC1 complex (GO:0035102); histone ubiquitin ligase activity (H2A-K119 specific) (GO:0140862); negative regulation of DNA-templated transcription (GO:0045892)